delta(12)-prostaglandin J(2)
Homo sapiens, Comparative Toxicogenomics Database, MeSH C499810

Delta(12)-prostaglandin J(2) analog binds to protein:
- EP300 (PMID 22141352)

Delta(12)-prostaglandin J(2) results in decreased activity of protein:
- EP300 (PMID 22141352)

Interactions in context:
- delta(12)-prostaglandin J(2) binds to and results in increased activity of PTGDR protein (PMID 9579725)
- delta(12)-prostaglandin J(2) inhibits the reaction [Prostaglandin D2 binds to PTGDR protein] (PMID 9579725)

Effects on cell and tissue processes:
- delta(12)-prostaglandin J(2) binds to and results in increased cAMP biosynthetic process, in HEK293 Cells (PMID 9579725)
